Reaction: 5-hydroxy-desmethylanthrotainin + NADP(+) + H2O = desmethylanthrotainin + H(+) + O2 + NADPH
Mass and charge balanced.
Compounds:
- 5-hydroxy-desmethylanthrotainin (MNXM1368220; metacycM:CPD-17874), C19H14NO10, charge -1, SMILES NC(=O)C1=C([O-])C[C@]2(O)[C@@H](O)C3=CC4=CC(O)=CC(O)=C4C(O)=C3C(=O)[C@]2(O)C1=O
- NADP(+) (MNXM5; chebi:58349), C21H25N7O17P3, charge -3, SMILES NC(=O)C1=CC=C[N+]([C@@H]2O[C@H](COP(=O)([O-])OP(=O)([O-])OC[C@H]3O[C@@H](N4C=NC5=C4N=CN=C5N)[C@H](OP(=O)([O-])[O-])[C@@H]3O)[C@@H](O)[C@H]2O)=C1
- H2O (WATER; mnx:WATER), H2O, charge 0, SMILES [H]O[H]
- desmethylanthrotainin (MNXM148215; metacycM:CPD-17873), C19H14NO9, charge -1, SMILES NC(=O)C1=C([O-])C[C@]2(O)CC3=CC4=CC(O)=CC(O)=C4C(O)=C3C(=O)[C@]2(O)C1=O
- H(+) (MNXM1; mnx:PROTON), H, charge 1, SMILES [H+]
- O2 (MNXM735438; chebi:15379), O2, charge 0, SMILES O=O
- NADPH (MNXM738702; chebi:57783), C21H26N7O17P3, charge -4, SMILES NC(=O)C1=CN([C@@H]2O[C@H](COP(=O)([O-])OP(=O)([O-])OC[C@H]3O[C@@H](N4C=NC5=C4N=CN=C5N)[C@H](OP(=O)([O-])[O-])[C@@H]3O)[C@@H](O)[C@H]2O)C=CC1

The same reaction in each source database:
- MetaCyc: desmethylanthrotainin + NADPH + H+ + dioxygen => 5-hydroxy-desmethylanthrotainin + NADP+ + H2O

Names: desmethyl-anthrotainine 5-hydroxylase
EC numbers: 1.14.13
Source identifiers: MetaCyc RXN-16580
MetaNetX MNXR196929
